Candidate Homo sapiens genes, from OCR of the figure and alias matching: C3, CS, KLHL27, C5

Caption: Simplified schematic of isoprenoid metabolism in photosynthetic plant cells and its relationship to photosynthesis, glycolysis, respiration, and photorespiration. Although the pathway is found in the cytosol and the pathway is found in the chloroplast, some cross talk occurs between the pathways through the exchange of intermediates (dashed arrows). CO2 assimilated by the Calvin cycle, entering the pathway as and ending up as carbon atoms 1 through 3 of isoprene, is shown in green. Figure modified from and . AA-CoA, Acetoacetyl-coenzyme A; CTP, cytidine 5′ triphosphate; CDMEP, 4-(cytidine 5′-diphospho)-2-C-methyl-d-erythritol; CMP, cytidine 5′monophosphate; DXP, 1-deoxy-d-xylulose-5-P; FPP, farncyl pyrophosphate; GPP, geranyl pyrophosphate; GGPP, geranyl geranyl pyrophosphate; G6P, Glc-6-P; HMBPP, 1-hydroxy-2-methyl-2-(E)-butenyl 4-diphosphate; HMG-CoA, (S)-3-hydroxy-3-methylglutaryl-coenzyme A; IPP, isopentenyl pyrophosphate; MECPP, 2-C-methyl-d-erythritol-2,4-cyclodiphosphate; MVAP, mevalonate-5-P; MVADP, mevalonate diphosphate; PEP, phosphoenolpyruvate; PCPPME, 2-phospho-4-(cytidine 5′-diphospho)-2-C-methyl-d-erythritol; Phytyl-PP, phytyl pyrophosphate; TCA, tricarboxylic acid.
Paper: Dynamic Balancing of Isoprene Carbon Sources Reflects Photosynthetic and Photorespiratory Responses to Temperature Stress. Kolby Jardine, et al. Plant Physiol. 2014 Dec;166(4):2051-2064. PMC4256868, F7
Pathway figure: Isoprenoid metabolism in photosynthetic plant cells and its relationship to photosynthesis, glycolysis, respiration, and photorespiration
